Regulon: CzrA regulon
Species: Anoxybacillus flavithermus WK1
Database: RegPrecise 3
Biological process: Zinc resistance; Nickel resistance; Copper resistance; Cobalt resistance; Cadmium resistance
Effector: Zinc ion, (Zn2+); Silver ion, (Ag+); Nickel ion, (Ni2+); Copper ion, (Cu2+); Cobalt ion, (Co2+); Cadmium, ion (Cd2+)
Regulator family: ArsR
Regulator locus tag: Aflv_1335
Regulog: CzrA - Bacillales
Regulator type: Transcription factor
Regulation mode: repressor
Size: 2 genes in 1 operons
Method: comparative genomics reconstruction; positions are relative to the first gene's start codon

Regulated operons:
Operon czrA-cadA
  Site: TATATGAACATATATTCATATA at -41 (score 7.2)
  czrA (Aflv_1335): Transcriptional repressor of multiple metal-sensing, ArsR family
  cadA (Aflv_1336): Cadmium-transporting ATPase (EC 3.6.3.3)
